Target: ANKIB1
Organism: Homo sapiens
Identifier: Q9P2G1
Protein name: Ankyrin repeat and IBR domain-containing protein 1

Regulation collected from pathway and interaction resources:
1. BIRC6+RPS27A complex activates ANKIB1 [SIGNOR; PMID 34199813]
2. BIRC6+UBA52 complex activates ANKIB1 [SIGNOR; PMID 34199813]
3. BIRC6+UBB complex activates ANKIB1 [SIGNOR; PMID 34199813]
4. BIRC6+UBC complex activates ANKIB1 [SIGNOR; PMID 34199813]
5. RPS27A+UBE2A complex activates ANKIB1 [SIGNOR; PMID 34199813]
6. RPS27A+UBE2B complex activates ANKIB1 [SIGNOR; PMID 34199813]
7. RPS27A+UBE2C complex activates ANKIB1 [SIGNOR; PMID 34199813]
8. RPS27A+UBE2D1 complex activates ANKIB1 [SIGNOR; PMID 34199813]
9. RPS27A+UBE2D2 complex activates ANKIB1 [SIGNOR; PMID 34199813]
10. RPS27A+UBE2D3 complex activates ANKIB1 [SIGNOR; PMID 34199813]
11. RPS27A+UBE2D4 complex activates ANKIB1 [SIGNOR; PMID 34199813]
12. RPS27A+UBE2E1 complex activates ANKIB1 [SIGNOR; PMID 34199813]
13. RPS27A+UBE2E2 complex activates ANKIB1 [SIGNOR; PMID 34199813]
14. RPS27A+UBE2E3 complex activates ANKIB1 [SIGNOR; PMID 34199813]
15. RPS27A+UBE2G1 complex activates ANKIB1 [SIGNOR; PMID 34199813]
16. RPS27A+UBE2G2 complex activates ANKIB1 [SIGNOR; PMID 34199813]
17. RPS27A+UBE2H complex activates ANKIB1 [SIGNOR; PMID 34199813]
18. RPS27A+UBE2I complex activates ANKIB1 [SIGNOR; PMID 34199813]
19. RPS27A+UBE2J1 complex activates ANKIB1 [SIGNOR; PMID 34199813]
20. RPS27A+UBE2J2 complex activates ANKIB1 [SIGNOR; PMID 34199813]
21. RPS27A+UBE2K complex activates ANKIB1 [SIGNOR; PMID 34199813]
22. RPS27A+UBE2L3 complex activates ANKIB1 [SIGNOR; PMID 34199813]
23. RPS27A+UBE2L5 complex activates ANKIB1 [SIGNOR; PMID 34199813]
24. RPS27A+UBE2L6 complex activates ANKIB1 [SIGNOR; PMID 34199813]
25. RPS27A+UBE2M complex activates ANKIB1 [SIGNOR; PMID 34199813]
26. RPS27A+UBE2N complex activates ANKIB1 [SIGNOR; PMID 34199813]
27. RPS27A+UBE2NL complex activates ANKIB1 [SIGNOR; PMID 34199813]
28. RPS27A+UBE2Q1 complex activates ANKIB1 [SIGNOR; PMID 34199813]
29. RPS27A+UBE2Q2 complex activates ANKIB1 [SIGNOR; PMID 34199813]
30. RPS27A+UBE2R2 complex activates ANKIB1 [SIGNOR; PMID 34199813]
31. RPS27A+UBE2S complex activates ANKIB1 [SIGNOR; PMID 34199813]
32. RPS27A+UBE2T complex activates ANKIB1 [SIGNOR; PMID 34199813]
33. RPS27A+UBE2U complex activates ANKIB1 [SIGNOR; PMID 34199813]
34. RPS27A+UBE2V1 complex activates ANKIB1 [SIGNOR; PMID 34199813]
35. RPS27A+UBE2V2 complex activates ANKIB1 [SIGNOR; PMID 34199813]
36. RPS27A+UBE2W complex activates ANKIB1 [SIGNOR; PMID 34199813]
37. RPS27A+UBE2Z complex activates ANKIB1 [SIGNOR; PMID 34199813]
38. UBA52+UBE2A complex activates ANKIB1 [SIGNOR; PMID 34199813]
39. UBA52+UBE2B complex activates ANKIB1 [SIGNOR; PMID 34199813]
40. UBA52+UBE2C complex activates ANKIB1 [SIGNOR; PMID 34199813]
41. UBA52+UBE2D1 complex activates ANKIB1 [SIGNOR; PMID 34199813]
42. UBA52+UBE2D2 complex activates ANKIB1 [SIGNOR; PMID 34199813]
43. UBA52+UBE2D3 complex activates ANKIB1 [SIGNOR; PMID 34199813]
44. UBA52+UBE2D4 complex activates ANKIB1 [SIGNOR; PMID 34199813]
45. UBA52+UBE2E1 complex activates ANKIB1 [SIGNOR; PMID 34199813]
46. UBA52+UBE2E2 complex activates ANKIB1 [SIGNOR; PMID 34199813]
47. UBA52+UBE2E3 complex activates ANKIB1 [SIGNOR; PMID 34199813]
48. UBA52+UBE2G1 complex activates ANKIB1 [SIGNOR; PMID 34199813]
49. UBA52+UBE2G2 complex activates ANKIB1 [SIGNOR; PMID 34199813]
50. UBA52+UBE2H complex activates ANKIB1 [SIGNOR; PMID 34199813]
51. UBA52+UBE2I complex activates ANKIB1 [SIGNOR; PMID 34199813]
52. UBA52+UBE2J1 complex activates ANKIB1 [SIGNOR; PMID 34199813]
53. UBA52+UBE2J2 complex activates ANKIB1 [SIGNOR; PMID 34199813]
54. UBA52+UBE2K complex activates ANKIB1 [SIGNOR; PMID 34199813]
55. UBA52+UBE2L3 complex activates ANKIB1 [SIGNOR; PMID 34199813]
56. UBA52+UBE2L5 complex activates ANKIB1 [SIGNOR; PMID 34199813]
57. UBA52+UBE2L6 complex activates ANKIB1 [SIGNOR; PMID 34199813]
58. UBA52+UBE2M complex activates ANKIB1 [SIGNOR; PMID 34199813]
59. UBA52+UBE2N complex activates ANKIB1 [SIGNOR; PMID 34199813]
60. UBA52+UBE2NL complex activates ANKIB1 [SIGNOR; PMID 34199813]
61. UBA52+UBE2Q1 complex activates ANKIB1 [SIGNOR; PMID 34199813]
62. UBA52+UBE2Q2 complex activates ANKIB1 [SIGNOR; PMID 34199813]
63. UBA52+UBE2R2 complex activates ANKIB1 [SIGNOR; PMID 34199813]
64. UBA52+UBE2S complex activates ANKIB1 [SIGNOR; PMID 34199813]
65. UBA52+UBE2T complex activates ANKIB1 [SIGNOR; PMID 34199813]
66. UBA52+UBE2U complex activates ANKIB1 [SIGNOR; PMID 34199813]
67. UBA52+UBE2V1 complex activates ANKIB1 [SIGNOR; PMID 34199813]
68. UBA52+UBE2V2 complex activates ANKIB1 [SIGNOR; PMID 34199813]
69. UBA52+UBE2W complex activates ANKIB1 [SIGNOR; PMID 34199813]
70. UBA52+UBE2Z complex activates ANKIB1 [SIGNOR; PMID 34199813]
71. UBB+UBE2A complex activates ANKIB1 [SIGNOR; PMID 34199813]
72. UBB+UBE2B complex activates ANKIB1 [SIGNOR; PMID 34199813]
73. UBB+UBE2C complex activates ANKIB1 [SIGNOR; PMID 34199813]
74. UBB+UBE2D1 complex activates ANKIB1 [SIGNOR; PMID 34199813]
75. UBB+UBE2D2 complex activates ANKIB1 [SIGNOR; PMID 34199813]
76. UBB+UBE2D3 complex activates ANKIB1 [SIGNOR; PMID 34199813]
77. UBB+UBE2D4 complex activates ANKIB1 [SIGNOR; PMID 34199813]
78. UBB+UBE2E1 complex activates ANKIB1 [SIGNOR; PMID 34199813]
79. UBB+UBE2E2 complex activates ANKIB1 [SIGNOR; PMID 34199813]
80. UBB+UBE2E3 complex activates ANKIB1 [SIGNOR; PMID 34199813]
81. UBB+UBE2G1 complex activates ANKIB1 [SIGNOR; PMID 34199813]
82. UBB+UBE2G2 complex activates ANKIB1 [SIGNOR; PMID 34199813]
83. UBB+UBE2H complex activates ANKIB1 [SIGNOR; PMID 34199813]
84. UBB+UBE2I complex activates ANKIB1 [SIGNOR; PMID 34199813]
85. UBB+UBE2J1 complex activates ANKIB1 [SIGNOR; PMID 34199813]
86. UBB+UBE2J2 complex activates ANKIB1 [SIGNOR; PMID 34199813]
87. UBB+UBE2K complex activates ANKIB1 [SIGNOR; PMID 34199813]
88. UBB+UBE2L3 complex activates ANKIB1 [SIGNOR; PMID 34199813]
89. UBB+UBE2L5 complex activates ANKIB1 [SIGNOR; PMID 34199813]
90. UBB+UBE2L6 complex activates ANKIB1 [SIGNOR; PMID 34199813]
91. UBB+UBE2M complex activates ANKIB1 [SIGNOR; PMID 34199813]
92. UBB+UBE2N complex activates ANKIB1 [SIGNOR; PMID 34199813]
93. UBB+UBE2NL complex activates ANKIB1 [SIGNOR; PMID 34199813]
94. UBB+UBE2Q1 complex activates ANKIB1 [SIGNOR; PMID 34199813]
95. UBB+UBE2Q2 complex activates ANKIB1 [SIGNOR; PMID 34199813]
96. UBB+UBE2R2 complex activates ANKIB1 [SIGNOR; PMID 34199813]
97. UBB+UBE2S complex activates ANKIB1 [SIGNOR; PMID 34199813]
98. UBB+UBE2T complex activates ANKIB1 [SIGNOR; PMID 34199813]
99. UBB+UBE2U complex activates ANKIB1 [SIGNOR; PMID 34199813]
100. UBB+UBE2V1 complex activates ANKIB1 [SIGNOR; PMID 34199813]
101. UBB+UBE2V2 complex activates ANKIB1 [SIGNOR; PMID 34199813]
102. UBB+UBE2W complex activates ANKIB1 [SIGNOR; PMID 34199813]
103. UBB+UBE2Z complex activates ANKIB1 [SIGNOR; PMID 34199813]
104. UBC+UBE2A complex activates ANKIB1 [SIGNOR; PMID 34199813]
105. UBC+UBE2B complex activates ANKIB1 [SIGNOR; PMID 34199813]
106. UBC+UBE2C complex activates ANKIB1 [SIGNOR; PMID 34199813]
107. UBC+UBE2D1 complex activates ANKIB1 [SIGNOR; PMID 34199813]
108. UBC+UBE2D2 complex activates ANKIB1 [SIGNOR; PMID 34199813]
109. UBC+UBE2D3 complex activates ANKIB1 [SIGNOR; PMID 34199813]
110. UBC+UBE2D4 complex activates ANKIB1 [SIGNOR; PMID 34199813]
111. UBC+UBE2E1 complex activates ANKIB1 [SIGNOR; PMID 34199813]
112. UBC+UBE2E2 complex activates ANKIB1 [SIGNOR; PMID 34199813]
113. UBC+UBE2E3 complex activates ANKIB1 [SIGNOR; PMID 34199813]
114. UBC+UBE2G1 complex activates ANKIB1 [SIGNOR; PMID 34199813]
115. UBC+UBE2G2 complex activates ANKIB1 [SIGNOR; PMID 34199813]
116. UBC+UBE2H complex activates ANKIB1 [SIGNOR; PMID 34199813]
117. UBC+UBE2I complex activates ANKIB1 [SIGNOR; PMID 34199813]
118. UBC+UBE2J1 complex activates ANKIB1 [SIGNOR; PMID 34199813]
119. UBC+UBE2J2 complex activates ANKIB1 [SIGNOR; PMID 34199813]
120. UBC+UBE2K complex activates ANKIB1 [SIGNOR; PMID 34199813]
121. UBC+UBE2L3 complex activates ANKIB1 [SIGNOR; PMID 34199813]
122. UBC+UBE2L5 complex activates ANKIB1 [SIGNOR; PMID 34199813]
123. UBC+UBE2L6 complex activates ANKIB1 [SIGNOR; PMID 34199813]
124. UBC+UBE2M complex activates ANKIB1 [SIGNOR; PMID 34199813]
125. UBC+UBE2N complex activates ANKIB1 [SIGNOR; PMID 34199813]
126. UBC+UBE2NL complex activates ANKIB1 [SIGNOR; PMID 34199813]
127. UBC+UBE2Q1 complex activates ANKIB1 [SIGNOR; PMID 34199813]
128. UBC+UBE2Q2 complex activates ANKIB1 [SIGNOR; PMID 34199813]
129. UBC+UBE2R2 complex activates ANKIB1 [SIGNOR; PMID 34199813]
130. UBC+UBE2S complex activates ANKIB1 [SIGNOR; PMID 34199813]
131. UBC+UBE2T complex activates ANKIB1 [SIGNOR; PMID 34199813]
132. UBC+UBE2U complex activates ANKIB1 [SIGNOR; PMID 34199813]
133. UBC+UBE2V1 complex activates ANKIB1 [SIGNOR; PMID 34199813]
134. UBC+UBE2V2 complex activates ANKIB1 [SIGNOR; PMID 34199813]
135. UBC+UBE2W complex activates ANKIB1 [SIGNOR; PMID 34199813]
136. UBC+UBE2Z complex activates ANKIB1 [SIGNOR; PMID 34199813]
137. hsa-miR-1-3p targets the mRNA of ANKIB1 [miRecords; PMID 15685193]

Intercellular roles and location: intracellular